Relations of Homo sapiens LSMEM1 in Comparative Toxicogenomics Database, through Pathway Commons

LSMEM1 is affected by (-)-epigallocatechin 3-gallate [PMID 22079256]; Aflatoxin B2 alpha [PMID 30157460]; Arsenic [PMID 32525701]; Copper [PMID 24690739]; Licochalcone B [PMID 33647349]; N(alpha)-methyl-L-tryptophan [PMID 31054353]; S-(1,2-dichlorovinyl)-L-cysteine [PMID 35811015]; acrylamide [PMID 32763439]; aflatoxin B1 [PMID 27153756]; aristolochic acid A [PMID 33212167]; benzo[a]pyrene [PMID 27901495, 30157460]; benzo[e]pyrene [PMID 30157460]; bisphenol A [PMID 31601247]; butanal [PMID 26079696]; cisplatin [PMID 27392435]; cyclosporin A [PMID 20106945]; disulfiram [PMID 24690739]; formaldehyde [PMID 23649840]; iron dichloride [PMID 35984750]; lipopolysaccharide [PMID 35811015]; methapyrilene [PMID 30157460]; methyl methanesulfonate [PMID 23649840]; methylisothiazolinone [PMID 31629900]; methylmercury chloride [PMID 28001369]; paracetamol [PMID 21420995].
LSMEM1 is affected by potassium chromate [PMID 22079256]; quercetin [PMID 21632981]; silicon dioxide [PMID 23806026, 25895662]; testosterone [PMID 33359661]; trichostatin A [PMID 28542535]; urethane [PMID 28818685]; valproic acid [PMID 25979313, 29154799].